A human disease entry

[Genes]
* PCDHGC4 (protocadherin gamma subfamily C, 4)

[Pathways]
* Cadherin signaling (hsa04519)

[Networks]
* Cadherin signaling (nt06549)

The disease described above: Neurodevelopmental disorder with poor growth and skeletal anomalies
KEGG disease H03041
Category: Congenital malformation

Neurodevelopmental disorder with poor growth and skeletal anomalies (NEDGS) is an autosomal recessive neurodevelopmental disorder characterized by progressive microcephaly, seizures, and intellectual disability. Mutations in the Protocadherin gamma-C4 (PCDHGC4), a member of the clustered PCDH family, have been identified as the cause of this disease.

[Classification]
* Human diseases in ICD-11 classification > 20 Developmental anomalies > LD90  Conditions with disorders of intellectual development as a relevant clinical feature
* Pathway-based classification of diseases > Cellular processes > nt06549  Cadherin signaling

[Cross-references]
* ICD-11: LD90.Y
* OMIM: 619880

[References]
* Iqbal M et al. Biallelic variants in PCDHGC4 cause a novel neurodevelopmental syndrome with progressive microcephaly, seizures, and joint anomalies. Genet Med 23:2138-2149 (2021) doi:10.1038/s41436-021-01260-4
